Caption: (A) Functional profile of pit mud archaeal communities predicted by PICRUSt2 based on 16S rRNA sequencing data. (The functional pathways presented in the text are prediction results only.) (B) Heatmap depicting the relative abundance of microbial functional pathways at KEGG level 2 (with rows representing pathway categories, columns representing different pit mud groups)
Paper: Succession of pit mud archaeal communities and metabolic networks: the hidden key to the unique flavor of strong-flavor Baijiu. Qilin Huang, et al. Appl Environ Microbiol. 2026 May;92(5). PMC13188890, F7
Pathway figure: Functional profile of pit mud archaeal communities predicted by PICRUSt2 based on 16S rRNA sequencing data
